MNXR154740: Transport of ArgProMet, Extracellular

Reaction: PMF [side 1] + Arginyl-Prolyl-Methionine [side 1] = PMF [side 2] + Arginyl-Prolyl-Methionine [side 2]
Mass and charge balanced. Transport between compartments.
Compounds:
- PMF (MNXM01; mnx:PMF), H, charge 1, SMILES [H+]
- Arginyl-Prolyl-Methionine (MNXM744632; biggM:argpromet), C16H31N6O4S, charge 1, SMILES CSCC[C@@H](NC(=O)[C@@H]1CCCN1C(=O)[C@H](N)CCCNC(N)=[NH2+])C(=O)O

The same reaction in each source database:
- BiGG ARGPROMETt (Transport of ArgProMet, Extracellular): H+ [cytosol] + Arginyl-Prolyl-Methionine [cytosol] = H+ [extracellular] + Arginyl-Prolyl-Methionine [extracellular]
- VMH ARGPROMETt: h [extracellular] + Arginyl-Prolyl-Methionine [extracellular] => h [cytosol] + Arginyl-Prolyl-Methionine [cytosol]
